# CRKL
Type: protein
Organism: Homo sapiens
Identifier: P46109
Protein name: Crk-like protein

Curated causal relations that act on it:
- DOK7 (Protein Dok-7) up-regulates the activity of CRKL by binding.
  Evidence (PMID 20603078; Mus musculus, C2C12 cell): Here, we identify two tyrosine residues in Dok-7 that are phosphorylated by Agrin stimulation, and show that two proteins, Crk and Crk-L, are recruited to these phosphorylation sites in Dok-7.
- BCR-ABL (fusion protein) up-regulates CRKL by phosphorylation at Tyr207 (IPEPAHAyAQPQTTT).
  Evidence (PMID 9053848; Homo sapiens, leukemia cell): Tyrosine 207 in crkl is the bcr/abl phosphorylation sitephosphorylation of y207 provides a binding site for the crkl sh2 domain and potentially for other sh2-containing proteins.
- ABL1 (Tyrosine-protein kinase ABL1) down-regulates CRKL (indirect).
  Evidence (PMID 21779437; Homo sapiens): Negative regulation of crk by abl is essential for the antitumorigenic effects of ephrinb2,similar pathways may operate for crkl